ZSCAN10 (zinc finger and SCAN domain containing 10)
Homo sapiens, CollecTRI2

Regulator class: DNA-binding transcription factor
Content: signed links from curated resources and from text mining of abstracts (ExTRI2); counts in brackets are statements of an increase or a decrease

Activated targets (3):
- CTNNB1 (catenin beta 1): ExTRI2; PMID 31933877
- NANOG (Nanog homeobox): ExTRI2, GEREDB, NTNU Curated (2 up, 0 down); PMID 17628018
- POU5F1 (POU class 5 homeobox 1): ExTRI2, NTNU Curated (6 up, 0 down); PMID 17628018, 19740739, 31933877

Repressed targets (1):
- GPX2 (glutathione peroxidase 2): ExTRI2; PMID 29020613

Targets with no sign in the literature, given a positive sign by the database's default rules (2):
- HP (haptoglobin): ExTRI2; PMID 30771488
- ZSCAN10 (zinc finger and SCAN domain containing 10): NTNU Curated; PMID 17628018
